Organism: Escherichia coli K-12
Assembly: Heterotetramer

Components:
- pyridoxal 5'-phosphate(2-) (CHEBI:597326), 1 copy
- trpA (Tryptophan synthase alpha chain, UniProt P0A877), 2 copies
- trpB (Tryptophan synthase beta chain, UniProt P0A879), 2 copies

EC: 4.2.1.20
Rhea reactions: RHEA:10532
ChEMBL targets: CHEMBL3885646
Evidence: biological system reconstruction evidence based on inference from background scientific knowledge used in manual assertion (ECO:0005547)
References: PMID 12460570

Complex: TrpAB tryptophan synthase complex
Complex Portal accession: CPX-3446
Also called: trpAB complex; TrpA-TrpB tryptophan synthase complex

Catalyzes the final two steps in the biosynthesis of L-tryptophan. Complex formation stimulates the separate enzymatic activities of the alpha and beta subunit by one to two orders of magnitude, due to conformational changes of the subunits on binding. The alpha-subunit catalyses the cleavage of indole-glycerol-phosphate to indole and glyceraldehyde-3-phosphate. In the beta-subunit, indole is condensed with l-serine to l-tryptophan and water in a pyridoxal-5-prime-phosphate dependent reaction. Indole diffuses from the alpha to the beta-active site through a tunnel formed by the subunits, preventing its loss through absorption by the cell membranes

Properties: The alpha- and beta-subunits are arranged in a linear alpha-beta-beta=alpha fashion with the active centers of each alpha and beta-dimeric unit interconnected by a 25A long tunnel.

Gene Ontology: tryptophan synthase activity (GO:0004834); tryptophan biosynthetic process (GO:0000162); cytoplasm (GO:0005737)